A drug

## Properties
Formula: C63H111N11O12
Exact mass: 1213.8414
Mol weight: 1214.6219

## Efficacy
Antineoplastic, P-Glycoprotein inhibitor

## Targets
ABCB1 (CD243)

## Pathways of the targets
ABC transporters (hsa02010)

This drug is Valspodar (USAN/INN).
KEGG drug D06277
Also called: Amdray (TN)

## Classification
Target-based classification of drugs > Enzymes > Hydrolases (EC3) > ATPase > ABCB1 (CD243)

## Comment
Ciclosporin D derivative
Multidrug resistance inhibitor
Same as: C11213

## Cross-references
CAS: 121584-18-7
PubChem: 47207934
ChEBI: 8985
LigandBox: D06277
